Relations between molecules in a Homo sapiens pathway from NCI Pathway Interaction Database.
Pathway Commons derived these pairs by rule from the database's reactions. Any PMIDs belong to those reactions, and may not test the pair.

- Ca ++ affects MAPK1, MAPK3 [PMID 1330321, 7898932, 7992057, 8223433, 8226933, 8248196 and 72 more].
- GTP affects MAPK1, MAPK3 [PMID 1330321, 7898932, 7992057, 8223433, 8226933, 8248196 and 68 more].
- sphingosine 1-phosphate affects MAPK1, MAPK3 [PMID 1330321, 7898932, 7992057, 8223433, 8226933, 8248196 and 71 more].
- HPSE changes the state of SDC1 [PMID 10446189, 12213822, 12441129, 12464176, 12904296, 12927802 and 2 more].
- Each of MMP1, MMP7, MMP9 changes the state of SDC1 [PMID 12464176, 12904296, 14630925, 16513763].
- PPIB changes the state of BSG, SDC1 [PMID 17267519].
- TGFB1 changes the state of MAPK1, MAPK3 [PMID 1330321, 7898932, 7992057, 8223433, 8226933, 8248196 and 68 more].
- Each of BSG, SDC1 controls phosphorylation of MAPK1, MAPK3 [PMID 1330321, 7898932, 7992057, 8223433, 8226933, 8248196 and 68 more].
- PRKACA controls phosphorylation of SDC1 [PMID 16807246].
- TGFB1 controls phosphorylation of MAPK1, MAPK3 [PMID 1330321, 7898932, 7992057, 8223433, 8226933, 8248196 and 68 more]; SDC1 [PMID 16807246].
- Found in complexes with one another: COL6A1, COL6A2, COL6A3, SDC1 [PMID 1916105, 14681455, 17876790].
- Found in complexes with one another: COL11A1, COL11A2, COL2A1, SDC1 [PMID 1916105, 14681455, 17876790].
- Found in complexes with one another: COL6A1, COL6A2, COL6A5, SDC1.
- Found in complexes with one another: COL6A1, COL6A2, COL6A6, SDC1.
- Found in complexes with one another: COL1A1, COL1A2, SDC1 [PMID 1916105, 14681455, 17876790].
- Found in complexes with one another: COL5A1, COL5A2, SDC1 [PMID 1916105, 14681455, 17876790, 37158802].
- Found in complexes with one another: FGFR2, FGFR3, SDC1 [PMID 15689573].
- Found in complexes with one another: HGF, MET, SDC1 [PMID 15161915].
- Found in complexes with one another: BSG, SDC1.
- Found in complexes with one another: CASK, SDC1.
- Found in complexes with one another: CCL5, SDC1.
- Found in complexes with one another: COL3A1, SDC1.
- Found in complexes with one another: COL4A1, SDC1.
- Found in complexes with one another: COL4A2, SDC1.
- Found in complexes with one another: COL4A3, SDC1.
- Found in complexes with one another: COL4A4, SDC1.
- Found in complexes with one another: COL4A5, SDC1.
- Found in complexes with one another: COL4A6, SDC1.
- Found in complexes with one another: COL7A1, SDC1.
- Found in complexes with one another: LAMA5, SDC1.
- Found in complexes with one another: SDC1, SDCBP [PMID 14681455, 16533050, 22743708].
- Found in complexes with one another: FGF23, FGFR3 [PMID 15689573].
- Found in complexes with one another: FGF19, FGFR4 [PMID 15689573, 17627937].

Genes (42): BSG, CASK, CCL5, COL11A1, COL11A2, COL1A1, COL1A2, COL2A1, COL3A1, COL4A1, COL4A2, COL4A3, COL4A4, COL4A5, COL4A6, COL5A1, COL5A2, COL6A1, COL6A2, COL6A3, COL6A5, COL6A6, COL7A1, FGF19, FGF23, FGFR2, FGFR3, FGFR4, HGF, HPSE, LAMA5, MAPK1, MAPK3, MET, MMP1, MMP7, MMP9, PPIB, PRKACA, SDC1, SDCBP, TGFB1
Small molecules (3): Ca ++; GTP; sphingosine 1-phosphate

Pathway: Syndecan-1-mediated signaling events